# Ribosomal RNA large subunit methyltransferase H (rlmH, PA4004)

Organism: Pseudomonas aeruginosa PAO1
Location: Cytoplasm (Potential)
General function: Involved in protein homodimerization activity
Specific function: Specifically methylates the pseudouridine at position 1915 (m3Psi1915) in 23S rRNA. Specific for fully assembled 70S ribosomes